Treg likely promote tissue repair and regeneration in a tissue-specific manner
Revisiting Tregs in cancer and beyond: immunological control and therapeutic potential. Lei Zheng, et al. Front Immunol. 2025;16(NA). PMC12433884, F4

Treg likely promote tissue repair and regeneration in a tissue-specific manner. Tregs appear to facilitate tissue repair and regeneration in a manner specific to each tissue type. Tregs are crucial in the healing and regeneration processes of various tissues, including skeletal muscle, cardiac muscle, skin and hair, lungs, bones, and CNS. i. In the CNS, Tregs are drawn by IL-33 and contribute to repair by promoting M2 macrophage polarization, which aids in remyelination and the differentiation of oligodendrocytes. Additionally, Tregs may directly influence oligodendrocytes through mechanisms involving CCN3. ii. In bone tissue, Tregs are likely recruited through CCL22 signaling and function to inhibit Th1, CD8+ cells, and M1 macrophages, thereby promoting differentiation of osteoblast progenitors. iii. In the lung, Tregs suppress the inflammatory responses of M1 macrophages and support the proliferation and differentiation of damaged alveolar type 2 epithelial cells (AECII) into type 1 cells (AECIs). This activity may be mediated by Areg or the interaction of CD103 with E-cadherin. Tregs may also activate progenitor bronchioalveolar stem cells (BASCs) to differentiate into AECII cells while concurrently preventing fibrosis through the inhibition of fibrocyte recruitment and proliferation, mediated by CXCL12. iv. The mechanism by which Tregs are recruited to skin and hair remains unclear. However, once present, Tregs curb the inflammatory actions of M1 macrophages and enhance wound healing and hair regeneration through the Jag1-Notch signaling pathway. v. Within skeletal muscle, IL-33 aids in the recruitment of Tregs to injury sites. These cells suppress inflammation mediated by M1 macrophages, thereby fostering a shift towards the resolution phase of healing. Tregs also directly stimulate satellite cell proliferation and differentiation through Areg. vi. In cardiac tissue, Tregs are drawn to the site via CCR5 signaling, involving chemokines like CCL3 and CCL4, which leads to the suppression of Th1 cell activities and inhibition of M1 macrophages

Automatic matches of the figure's words to Homo sapiens gene names (unchecked): IL33, CCL22, CCL3, CCL4
